Triacylglycerol degradation in Bos taurus (Bovine)

Class: Glycerolipid metabolism

Member: Hormone-sensitive lipase, gene LIPE, UniProt P16386, EC 3.1.1.79, 3.1.1.23
  a diacylglycerol + H2O = a monoacylglycerol + a fatty acid + H(+) [RHEA:32731]
  a triacylglycerol + H2O = a diacylglycerol + a fatty acid + H(+) [RHEA:12044]
  a monoacylglycerol + H2O = glycerol + a fatty acid + H(+) [RHEA:15245]
  Hydrolyzes glycerol monoesters of long-chain fatty acids.
  1,2,3-tri-(9Z-octadecenoyl)-glycerol + H2O => 1,2-di-(9Z-octadecenoyl)-glycerol + (9Z)-octadecenoate + H(+) [RHEA:38379]
  2,3-di-(9Z)-octadecenoyl-sn-glycerol + H2O => 2-(9Z-octadecenoyl)-glycerol + (9Z)-octadecenoate + H(+) [RHEA:38383]
  cholesteryl (9Z-octadecenoate) + H2O => cholesterol + (9Z)-octadecenoate + H(+) [RHEA:33875]
  1,2,3-tri-(9Z-octadecenoyl)-glycerol + H2O => di-(9Z)-octadecenoylglycerol + (9Z)-octadecenoate + H(+) [RHEA:38575]
  all-trans-retinyl hexadecanoate + H2O => all-trans-retinol + hexadecanoate + H(+) [RHEA:13933]
  1,2-di-(9Z-octadecenoyl)-glycerol + H2O => (9Z-octadecenoyl)-glycerol + (9Z)-octadecenoate + H(+) [RHEA:38455]
  2-(5Z,8Z,11Z,14Z-eicosatetraenoyl)-glycerol + H2O => glycerol + (5Z,8Z,11Z,14Z)-eicosatetraenoate + H(+) [RHEA:26132]
  1-(9Z-octadecenoyl)-glycerol + H2O => glycerol + (9Z)-octadecenoate + H(+) [RHEA:38487]
  2-(9Z-octadecenoyl)-glycerol + H2O => glycerol + (9Z)-octadecenoate + H(+) [RHEA:38491]
  1-O-hexadecyl-2-acetyl-sn-glycerol + H2O => 1-O-hexadecyl-sn-glycerol + acetate + H(+) [RHEA:38563]
  1,2-di-(9Z-octadecenoyl)-sn-glycerol + H2O => (9Z-octadecenoyl)-glycerol + (9Z)-octadecenoate + H(+) [RHEA:39935]
  1,3-di-(9Z-octadecenoyl)-glycerol + H2O => 1-(9Z-octadecenoyl)-glycerol + (9Z)-octadecenoate + H(+) [RHEA:39939]
  1,2-di-(9Z-octadecenoyl)-glycerol + H2O => 2-(9Z-octadecenoyl)-glycerol + (9Z)-octadecenoate + H(+) [RHEA:38659]
  Location: Cell membrane. Membrane, caveola. Cytoplasm, cytosol. Lipid droplet
Member: Pancreatic lipase-related protein 2, gene PNLIPRP2, UniProt A5PK46, EC 3.1.1.26, 3.1.1.3
  a triacylglycerol + H2O => a diacylglycerol + a fatty acid + H(+) [RHEA:12044]
  a 1,2-diacyl-3-O-(beta-D-galactosyl)-sn-glycerol + 2 H2O => 3-beta-D-galactosyl-sn-glycerol + 2 a fatty acid + 2 H(+) [RHEA:13189]
  1,2,3-tri-(9Z-octadecenoyl)-glycerol + H2O => di-(9Z)-octadecenoylglycerol + (9Z)-octadecenoate + H(+) [RHEA:38575]
  di-(9Z)-octadecenoylglycerol + H2O => (9Z-octadecenoyl)-glycerol + (9Z)-octadecenoate + H(+) [RHEA:47868]
  (9Z-octadecenoyl)-glycerol + H2O => glycerol + (9Z)-octadecenoate + H(+) [RHEA:39955]
  1-(9Z-octadecenoyl)-glycerol + H2O => glycerol + (9Z)-octadecenoate + H(+) [RHEA:38487]
  1,2,3-tripropanoylglycerol + H2O => dipropanoylglycerol + propanoate + H(+) [RHEA:48024]
  1,2,3-tributanoylglycerol + H2O => dibutanoylglycerol + butanoate + H(+) [RHEA:40475]
  1,2,3-trioctanoylglycerol + H2O => dioctanoylglycerol + octanoate + H(+) [RHEA:47864]
  1,2-didecanoylglycerol + H2O => decanoylglycerol + decanoate + H(+) [RHEA:48596]
  long chain 1,2-diacyl-3-O-beta-D-galactosyl-sn-glycerol + H2O => long chain acyl-3-O-beta-D-galactosyl-sn-glycerol + a fatty acid + H(+) [RHEA:48700]
  1,2-dioctanoyl-3-O-beta-D-galactosyl-sn-glycerol + H2O => octanoyl-3-(beta-D-galactosyl)-sn-glycerol + octanoate + H(+) [RHEA:48696]
  1,2-didodecanoyl-3-beta-D-galactosyl-sn-glycerol + H2O => dodecanoyl-3-beta-D-galactosyl-sn-glycerol + dodecanoate + H(+) [RHEA:48540]
  1-beta-D-galactosyl-2,3-didodecanoyl-sn-glycerol + H2O => 1-beta-D-galactosyl-dodecanoyl-sn-glycerol + dodecanoate + H(+) [RHEA:48536]
  a 1,2-diacyl-3-O-[alpha-D-galactosyl-(1->6)-beta-D-galactosyl]-sn-glycerol + H2O => acyl-3-O-[alpha-D-galactosyl-(1->6)-beta-D-galactosyl]-sn-glycerol + a fatty acid + H(+) [RHEA:48372]
  long chain 1,2-diacyl-3-O-[alpha-D-galactosyl-(1->6)-beta-D-galactosyl]-sn-glycerol + H2O => long chain acyl-3-O-[alpha-D-galactosyl-(1->6)-beta-D-galactosyl]-sn-glycerol + a fatty acid + H(+) [RHEA:48708]
  1,2-dioctanoyl-3-O-[alpha-D-galactosyl-(1->6)-beta-D-galactosyl]-sn-glycerol + H2O => octanoyl-3-O-[alpha-D-galactosyl-(1->6)-beta-D-galactosyl]-sn-glycerol + octanoate + H(+) [RHEA:48692]
  1,2-didodecanoyl-3-O-[alpha-D-galactosyl-(1->6)-beta-D-galactosyl]-sn-glycerol + H2O => dodecanoyl-3-O-[alpha-D-galactosyl-(1->6)-beta-D-galactosyl]-sn-glycerol + dodecanoate + H(+) [RHEA:48516]
  a 1,2-diacyl-sn-glycero-3-phosphocholine + H2O => a monoacyl-sn-glycero-3-phosphocholine + a fatty acid + H(+) [RHEA:44664]
  Location: Secreted. Zymogen granule membrane; Peripheral membrane protein. Cell projection, neuron projection
  Evidence for the pathway: by similarity
Member: Patatin-like phospholipase domain-containing protein 2, gene PNPLA2, UniProt Q2KI18, EC 3.1.1.3, 3.1.1.4
  a triacylglycerol + H2O => a diacylglycerol + a fatty acid + H(+) [RHEA:12044]
  a triacylglycerol + H2O => a 1,2-diacylglycerol + a fatty acid + H(+) [RHEA:35667]
  a triacylglycerol + H2O => a 1,3-diacylglycerol + a fatty acid + H(+) [RHEA:38495]
  a triacyl-sn-glycerol + H2O => a 1,3-diacyl-sn-glycerol + a fatty acid + H(+) [RHEA:43732]
  a triacyl-sn-glycerol + H2O => a 2,3-diacyl-sn-glycerol + a fatty acid + H(+) [RHEA:38499]
  a 1-acylglycerol + a 1,3-diacylglycerol => a triacylglycerol + glycerol [RHEA:44440]
  a 1-acylglycerol + a 1,2-diacylglycerol => a triacylglycerol + glycerol [RHEA:44436]
  2 a 1-acylglycerol => a 1,2-diacylglycerol + glycerol [RHEA:44432]
  a triacylglycerol + all-trans-retinol => an all-trans-retinyl ester + a diacylglycerol [RHEA:44676]
  1,2,3-tri-(9Z-octadecenoyl)-glycerol + H2O => 1,2-di-(9Z-octadecenoyl)-glycerol + (9Z)-octadecenoate + H(+) [RHEA:38379]
  1,2,3-tri-(9Z-octadecenoyl)-glycerol + H2O => 1,3-di-(9Z-octadecenoyl)-glycerol + (9Z)-octadecenoate + H(+) [RHEA:38387]
  1-(9Z-octadecenoyl)-glycerol + 1,3-di-(9Z-octadecenoyl)-glycerol => 1,2,3-tri-(9Z-octadecenoyl)-glycerol + glycerol [RHEA:38331]
  1-(9Z-octadecenoyl)-glycerol + 1,2-di-(9Z-octadecenoyl)-glycerol => 1,2,3-tri-(9Z-octadecenoyl)-glycerol + glycerol [RHEA:38327]
  2 1-(9Z-octadecenoyl)-glycerol => 1,2-di-(9Z-octadecenoyl)-glycerol + glycerol [RHEA:38323]
  1,2,3-tri-(9Z-octadecenoyl)-glycerol + all-trans-retinol => all-trans-retinyl 9Z-octadecenoate + di-(9Z)-octadecenoylglycerol [RHEA:39987]
  1,2,3-tri-(9Z)-hexadecenoylglycerol + H2O => 1,3-di-(9Z)-hexadecenoylglycerol + (9Z)-hexadecenoate + H(+) [RHEA:38395]
  1,2,3-tri-(9Z,12Z)-octadecadienoylglycerol + H2O => 1,3-di-(9Z,12Z)-octadecadienoylglycerol + (9Z,12Z)-octadecadienoate + H(+) [RHEA:38403]
  1,2,3-tri-(9Z,12Z,15Z)-octadecatrienoylglycerol + H2O => 1,3-di-(9Z,12Z,15Z)-octadecatrienoylglycerol + (9Z,12Z,15Z)-octadecatrienoate + H(+) [RHEA:38411]
  1,3-di-(9Z)-octadecenoyl-2-hexadecanoylglycerol + H2O => 1,3-di-(9Z-octadecenoyl)-glycerol + hexadecanoate + H(+) [RHEA:38419]
  1,2-di-(9Z)-octadecenoyl-3-hexadecanoyl-sn-glycerol + H2O => 1-(9Z)-octadecenoyl-3-hexadecanoyl-sn-glycerol + (9Z)-octadecenoate + H(+) [RHEA:38423]
  1-hexadecanoyl-2,3-di-(9Z)-octadecenoyl-sn-glycerol + H2O => 1-hexadecanoyl-3-(9Z)-octadecenoyl-sn-glycerol + (9Z)-octadecenoate + H(+) [RHEA:38647]
  1,2,3-tri-(9Z-octadecenoyl)-glycerol + H2O => 2,3-di-(9Z)-octadecenoyl-sn-glycerol + (9Z)-octadecenoate + H(+) [RHEA:38391]
  1,2,3-tri-(9Z)-hexadecenoylglycerol + H2O => 2,3-di-(9Z)-hexadecenoyl-sn-glycerol + (9Z)-hexadecenoate + H(+) [RHEA:38399]
  1,2,3-tri-(9Z,12Z)-octadecadienoylglycerol + H2O => 2,3-di-(9Z,12Z)-octadecadienoyl-sn-glycerol + (9Z,12Z)-octadecadienoate + H(+) [RHEA:38407]
  1,2,3-tri-(9Z,12Z,15Z)-octadecatrienoylglycerol + H2O => 2,3-di-(9Z,12Z,15Z)-octadecatrienoyl-sn-glycerol + (9Z,12Z,15Z)-octadecatrienoate + H(+) [RHEA:38415]
  1,3-di-(9Z)-octadecenoyl-2-hexadecanoylglycerol + H2O => 2-hexadecanoyl-3-(9Z)-octadecenoyl-sn-glycerol + (9Z)-octadecenoate + H(+) [RHEA:38431]
  1-hexadecanoyl-2,3-di-(9Z)-octadecenoyl-sn-glycerol + H2O => 2,3-di-(9Z)-octadecenoyl-sn-glycerol + hexadecanoate + H(+) [RHEA:38427]
  1,2-di-(9Z)-octadecenoyl-3-hexadecanoyl-sn-glycerol + H2O => 2-(9Z-octadecenoyl)-3-hexadecanoyl-sn-glycerol + (9Z)-octadecenoate + H(+) [RHEA:38643]
  a 1,2-diacyl-sn-glycero-3-phosphocholine + H2O => a 1-acyl-sn-glycero-3-phosphocholine + a fatty acid + H(+) [RHEA:15801]
  1,2,3-tri-(9Z-octadecenoyl)-glycerol + 9-hydroxy-octadecanoate = 9-(9Z-octadecenoyloxy)-octadecanoate + 2,3-di-(9Z)-octadecenoyl-sn-glycerol [RHEA:75011]
  1-hexadecanoyl-2,3-di-(9Z)-octadecenoyl-sn-glycerol + 9-hydroxy-octadecanoate = 9-hexadecanoyloxy-octadecanoate + 2,3-di-(9Z)-octadecenoyl-sn-glycerol [RHEA:75015]
  1,2,3-tri-(10Z)-heptadecenoylglycerol + 9-hydroxy-octadecanoate = 2,3-di-(10Z-heptadecenoyl)-sn-glycerol + 9-(10Z-heptadecenoyloxy)-octadecanoate [RHEA:75019]
  1,2,3-tri-(9Z,12Z)-octadecadienoylglycerol + 9-hydroxy-octadecanoate = 2,3-di-(9Z,12Z)-octadecadienoyl-sn-glycerol + 9-(9Z,12Z-octadecadienoyloxy)-octadecanoate [RHEA:75023]
  1,2,3-tri-(9Z)-hexadecenoylglycerol + 9-hydroxy-octadecanoate = 2,3-di-(9Z)-hexadecenoyl-sn-glycerol + 9-(9Z-hexadecenoyloxy)-octadecanoate [RHEA:75027]
  9-hydroxy-octadecanoate + 1,2-di-(9Z-octadecenoyl)-sn-glycerol = 9-(9Z-octadecenoyloxy)-octadecanoate + 2-(9Z-octadecenoyl)-glycerol [RHEA:75031]
  1-hexadecanoyl-2,3-di-(9Z)-octadecenoyl-sn-glycerol + 9-hydroxy-octadecanoate = 1-hexadecanoyl-3-(9Z)-octadecenoyl-sn-glycerol + 9-(9Z-octadecenoyloxy)-octadecanoate [RHEA:75035]
  Location: Lipid droplet. Cell membrane; Multi-pass membrane protein. Cytoplasm
